Receptor: Ptgdr
Organism: Mus musculus
Protein name: Prostaglandin D2 receptor

Ligands in cell-cell communication lists:
- Gnas (Protein ALEX): listed by Baccin 2020, Cain 2020, CellTalkDB, LIANA mouse consensus, OmniPath ligrecextra, Skelly 2018; secreted ligand; curators' verdict: not expressed; PMID 12672054
- Adcyap1 (Pituitary adenylate cyclase-activating polypeptide): listed by NicheNet v1; predicted
- Adm (Pro-adrenomedullin): listed by NicheNet v1; predicted
- Adm2 (Protein ADM2): listed by NicheNet v1; predicted
- Avp (Vasopressin-neurophysin 2-copeptin): listed by NicheNet v1; predicted
- Calca (Calcitonin gene-related peptide 1): listed by NicheNet v1; predicted
- Calcb (Calcitonin gene-related peptide 2): listed by NicheNet v1; predicted
- Cga (Glycoprotein hormones alpha chain): listed by NicheNet v1; predicted
- Crh (Corticotropin-releasing hormone): listed by NicheNet v1; predicted
- Fshb (Follitropin subunit beta): listed by NicheNet v1; predicted
- Gcg (Pro-glucagon): listed by NicheNet v1; predicted
- Ghrh (Somatoliberin): listed by NicheNet v1; predicted
- Gip (Gastric inhibitory polypeptide): listed by NicheNet v1; predicted
- Iapp (Islet amyloid polypeptide): listed by NicheNet v1; predicted
- Insl3 (Insulin-like 3): listed by NicheNet v1; predicted
- Lhb (Lutropin subunit beta): listed by NicheNet v1; predicted
- PGD2 (made or released through Ptgds): listed by CellChatDB v2; Prostaglandin signalling; non-protein signaling; PMID 34949672, 21508345
- Pomc (Pro-opiomelanocortin): listed by NicheNet v1; predicted
- Prostaglandin D2: listed by MEBOCOST; metabolite receptor; PMID 34389612
- Prostaglandin J2: listed by MEBOCOST; metabolite receptor
- Pth (Parathyroid hormone): listed by NicheNet v1; predicted
- Pthlh (Parathyroid hormone-related protein): listed by NicheNet v1; predicted
- Rln1 (Prorelaxin 1): listed by NicheNet v1; predicted
- Rln3 (Relaxin-3): listed by NicheNet v1; predicted
- Sct (Secretin): listed by NicheNet v1; predicted
- Tshb (Thyrotropin subunit beta): listed by NicheNet v1; predicted
- Vip (VIP peptides): listed by NicheNet v1; predicted